Organism: Homo sapiens
Source: DisGeNet, disease

Members (2):
HEPACAM, PTEN

Category: MACROCEPHALY/AUTISM SYNDROME